CTLA4 (Homo sapiens): relations recorded in Comparative Toxicogenomics Database

CTLA4 is affected by Arsenic [PMID 24675094]; amiodarone [PMID 19774075]; benzene [PMID 19162166]; benzo[a]pyrene [PMID 22228805, 22316170, 27901495, 33245929, 34437932]; fumonisin B1 [PMID 27757495]; glucuronoxylomannan [PMID 12864811]; hydroxychloroquine [PMID 28863153]; methotrexate [PMID 28863153]; rigosertib [PMID 22351695]; simvastatin [PMID 18453621]; sulfasalazine [PMID 28863153]; valproic acid [PMID 29154799]; zearalenone [PMID 27757495].